type1 classical cadherin
Organism: Homo sapiens
Source: HGNC, functional category of intercellular communication
Parent category: cell adhesion

Members (5):
1. CDH1, CDH15, CDH2, CDH3, CDH4